Reaction: ATP + Phosphocarrier protein HPr <-> ADP + HPr(Ser-P) (SABIO-RK)
MetaNetX Reaction: MNXR130010

Bacillus subtilis: Protein-serine/threonine kinases (EC 2.7.11).
  ATP + Phosphocarrier protein HPr => HPr(Ser-P) + ADP; rate law Hill Cooperativity; recombinant; pH 8, 37 °C; S_half(Phosphocarrier protein HPr) 3.1e-05 ± 7e-06 M, concentration(ATP) 0.0005 M, concentration(unknown compound) 1e-08 M, Hill coefficient(Phosphocarrier protein HPr) 1.4 ± 0.2, concentration(Magnesium chloride) 0.005 M, Vmax 3e-13 ± 3.333e-14 mol/s, kcat/S_half(Phosphocarrier protein HPr) 0.00011 M^-1 s^-1, concentration(Phosphocarrier protein HPr) 1e-07 to 0.0002 M, kcat 0.3 s^-1
  Phosphocarrier protein HPr + ATP => HPr(Ser-P) + ADP; rate law Hill Cooperativity; recombinant; pH 8, 37 °C; concentration(unknown compound) 1e-08 M, S_half(Phosphocarrier protein HPr) 3.4e-05 ± 2e-06 M, Hill coefficient(Phosphocarrier protein HPr) 2.3 ± 0.2, kcat/S_half(Phosphocarrier protein HPr) 0.00018 M^-1 s^-1, kcat 0.6 s^-1, Vmax 5.5e-13 ± 1.667e-14 mol/s, concentration(Phosphocarrier protein HPr) 1e-07 to 0.0002 M, concentration(Magnesium chloride) 0.007 M, concentration(ATP) 0.002 M
  ATP + Phosphocarrier protein HPr => ADP + HPr(Ser-P); rate law Hill Cooperativity; recombinant; pH 8, 37 °C; concentration(ATP) 0.002 M, kcat 0.2 s^-1, S_half(Phosphocarrier protein HPr) 2.5e-05 ± 2e-06 M, concentration(unknown compound) 1e-08 M, concentration(Phosphocarrier protein HPr) 1e-07 to 0.0002 M, Vmax 2.333e-13 ± 1.667e-14 mol/s, Hill coefficient(Phosphocarrier protein HPr) 1.6 ± 0.2, concentration(Magnesium chloride) 0.007 M, kcat/S_half(Phosphocarrier protein HPr) 8e-05 M^-1 s^-1, concentration(Phosphate) 5e-07 M
  Phosphocarrier protein HPr + ATP => ADP + HPr(Ser-P); rate law Hill Cooperativity; recombinant; pH 8, 37 °C; concentration(Phosphocarrier protein HPr) 1e-07 to 0.0002 M, kcat 1.9 s^-1, S_half(Phosphocarrier protein HPr) 4.2e-05 ± 4e-06 M, concentration(unknown compound) 1e-08 M, concentration(Magnesium chloride) 0.007 M, concentration(D-Fructose 1,6-bisphosphate) 0.002 M, kcat/S_half(Phosphocarrier protein HPr) 0.00046 M^-1 s^-1, concentration(ATP) 0.002 M, Hill coefficient(Phosphocarrier protein HPr) 1.9 ± 0.3, Vmax 1.667e-12 ± 1e-13 mol/s
  ATP + Phosphocarrier protein HPr => ADP + HPr(Ser-P); rate law Hill Cooperativity; recombinant; pH 8, 37 °C; concentration(ATP) 0.002 M, S_half(Phosphocarrier protein HPr) 0.0001 ± 2e-05 M, kcat/S_half(Phosphocarrier protein HPr) 0.0003 M^-1 s^-1, concentration(unknown compound) 1e-08 M, concentration(Phosphocarrier protein HPr) 0.0002 M, Vmax 2.667e-12 ± 3.333e-13 mol/s, kcat 3 s^-1, concentration(Magnesium chloride) 0.007 M, Hill coefficient(Phosphocarrier protein HPr) 1.5 ± 0.2, concentration(D-Fructose 2,6-bisphosphate) 0.002 M
  ATP + Phosphocarrier protein HPr => ADP + HPr(Ser-P); rate law Hill Cooperativity; recombinant; pH 8, 37 °C; kcat 2.6 s^-1, Vmax 2.333e-12 ± 2.333e-13 mol/s, concentration(Magnesium chloride) 0.005 M, concentration(Phosphocarrier protein HPr) 0.0002 M, concentration(unknown compound) 1e-08 M, S_half(Phosphocarrier protein HPr) 0.0029 ± 0.0002 M, kcat/S_half(Phosphocarrier protein HPr) 1e-05 M^-1 s^-1, concentration(ATP) 1e-06 to 0.001 M, Hill coefficient(Phosphocarrier protein HPr) 2.2
  Phosphocarrier protein HPr + ATP => HPr(Ser-P) + ADP; rate law Hill Cooperativity; recombinant; pH 8, 37 °C; Hill coefficient(ATP) 3.1 ± 0.3, concentration(ATP) 1e-06 to 0.001 M, kcat 1.8 s^-1, S_half(ATP) 0.00023 ± 7e-06 M, concentration(Phosphocarrier protein HPr) 0.0002 M, kcat/S_half(ATP) 8e-05 M^-1 s^-1, concentration(D-Fructose 1,6-bisphosphate) 0.002 M, concentration(unknown compound) 1e-08 M, Vmax 1.617e-12 ± 3.333e-14 mol/s, concentration(Magnesium chloride) 0.005 M
  ATP + Phosphocarrier protein HPr => ADP + HPr(Ser-P); rate law Hill Cooperativity; recombinant; pH 8, 37 °C; concentration(Magnesium chloride) 0.005 M, kcat 0.4 s^-1, concentration(unknown compound) 1e-08 M, kcat/S_half(ATP) 1e-05 M^-1 s^-1, concentration(D-Fructose 2,6-bisphosphate) 0.002 M, Vmax 4.833e-13 ± 1.667e-14 mol/s, S_half(ATP) 0.00058 ± 2e-05 M, concentration(ATP) 1e-06 to 0.001 M, Hill coefficient(ATP) 2 ± 0.1, concentration(Phosphocarrier protein HPr) 0.0002 M
Streptococcus pyogenes: Protein-serine/threonine kinases (EC 2.7.11).
  Phosphocarrier protein HPr + ATP => HPr(Ser-P) + ADP; rate law Michaelis-Menten; recombinant; pH 7.2, 37 °C; Km(ATP) 6.6e-05 M, concentration(ATP) 0 to 0.0002 M, concentration(Phosphocarrier protein HPr) 0.2 mg/ml, concentration(unknown compound) 0.06 to 0.24 mg/ml
  ATP + Phosphocarrier protein HPr => HPr(Ser-P) + ADP; rate law Michaelis-Menten; recombinant; pH 7.2, 37 °C; concentration(ATP) 0.001 M, concentration(Phosphocarrier protein HPr) 0 to 0.0001 M, Km(Phosphocarrier protein HPr) 6.1e-05 M, concentration(unknown compound) 0.06 to 0.24 mg/ml